# ITGA10
Organism: Homo sapiens
Identifier: O75578
Protein name: Integrin alpha-10

Regulation collected from pathway and interaction resources:
CLEC11A (C-type lectin domain family 11 member A) acts on ITGA10 [connectomeDB2020; PMID 30632962]
COL2A1 (Collagen alpha-1(II) chain) activates ITGA10 [CellTalkDB, Fantom5, HPMR, Ramilowski2015, STRING, Wang, connectomeDB2020, iTALK; PMID 9685391]
CSK (Tyrosine-protein kinase CSK) activates ITGA10 [Adhesome; PMID 10592173]
Signalling regulators without a cited paper, each inhibits ITGA10: CBL [Wang]
Signalling regulators without a cited paper, each activates ITGA10: CHAD, COL11A1, COL11A2, COL1A1, COL1A2, COL3A1, COL4A1, COL4A2, COL4A4, COL4A6, COL5A1, COL5A2, COL5A3, COL6A1, COL6A2, COL6A3, COL6A6, COMP, FN1, IBSP, LAMA1, LAMA2, LAMA3, LAMA4, LAMA5, LAMB1, LAMB2, LAMB3, LAMB4, LAMC1, LAMC2, LAMC3, RELN, SPP1, THBS1, THBS2, THBS3, THBS4, TNC, TNN, TNR, TNXB, VTN, VWF [Wang]
ETS1 (Protein C-ets-1) induces transcription of ITGA10 [ExTRI, NTNU.Curated; PMID 16684505, 17726260]
AR (Androgen receptor) regulates transcription of ITGA10 [HTRIdb; PMID 20610535]
E2F1 (Transcription factor E2F1) represses transcription of ITGA10 [ExTRI, NTNU.Curated; PMID 24287699]
RB1 (Retinoblastoma-associated protein) induces transcription of ITGA10 [SIGNOR; PMID 24287699]
SOX9 (Transcription factor SOX-9) induces transcription of ITGA10 [ExTRI, NTNU.Curated; PMID 16684505]
hsa-miR-4739 targets the mRNA of ITGA10 [miRTarBase; PMID 36161100]
Binding partners, no direction known: ITGB1 [Adhesome, HPRD, Wang; PMID 9685391]

Intercellular roles and location: adhesion, cell surface, extracellular, intracellular, matrix adhesion, plasma membrane transmembrane, receptor, transmembrane, transmembrane predicted